MNXR202098: reaction in the MetaNetX namespace

Reaction: PMF [side 1] + a 1-acyl-sn-glycero-3-phosphoethanolamine [side 1] = PMF [side 2] + a 1-acyl-sn-glycero-3-phosphoethanolamine [side 2]
Mass and charge balanced. Transport between compartments.
Compounds:
- PMF (MNXM01; mnx:PMF), H, charge 1, SMILES [H+]
- a 1-acyl-sn-glycero-3-phosphoethanolamine (MNXM1107784; chebi:64381), C6H13NO7P*, charge 0, SMILES [*]C(=O)OC[C@@H](O)COP(=O)([O-])OCC[NH3+]

The same reaction in each source database:
- Rhea 74439: a 1-acyl-sn-glycero-3-phosphoethanolamine(out) + H(+)(out) = a 1-acyl-sn-glycero-3-phosphoethanolamine(in) + H(+)(in)
